Gene cluster studied by experiment.
Organism: Phocaeicola vulgatus ATCC 8482
Genome: NC_009614.1, 266736-296905
Loci: BVU_RS00880-BVU_RS00960 (BVU_0171-BVU_0187)
Evidence: crystallization, high performance anion exchange chromatography, enzyme activity assay
PMID: 38179933

Genes in order:

BVU_RS00885, 1595-3733 (+): RagB/SusD family nutrient uptake outer membrane protein
BVU_RS00890, 3823-4140 (+): hypothetical protein
BVU_RS00895, 4384-6165 (+): CAZyme, GH78
BVU_RS00900, 6208-7491 (+): CAZyme, CE15
BVU_RS00905, 7507-9360 (+): CAZyme, PL11
BVU_RS00910, 9474-12761 (+): CAZyme, GH106 + GH28
BVU_RS00915, 12905-14035 (+): CAZyme, GH105
BVU_RS00920, 14154-16268 (-): CAZyme, GH42
BVU_RS00925, 16247-18601 (-): CAZyme, GH43_18 + GH43_34 + CBM32
BVU_RS00930, 18813-21680 (+): CAZyme, GH2
BVU_RS00935, 21699-22973 (+): CAZyme, CE12
BVU_RS00940, 22991-24475 (+): CAZyme, GH28
BVU_RS00945, 24453-25151 (+): DUF4450 domain-containing protein
BVU_RS00950, 25148-25951 (+): hypothetical protein
BVU_RS00955, 25967-27391 (+): CAZyme, GH28
BVU_RS00960, 27408-30170 (+): CAZyme, GH106

The entry described above is pectin degradation locus of Phocaeicola vulgatus ATCC 8482 (PUL0724).